Pathway figure: TGFB transduces signaling through Smad and non-Smad signaling pathways
Paper: Transforming growth factor-β signaling in epithelial-mesenchymal transition and progression of cancer. Kohei Miyazono. Proc Jpn Acad Ser B Phys Biol Sci. 2009 Oct;85(8):314-323. PMC3621568, F1
Candidate Homo sapiens genes, from OCR of the figure and alias matching: SMAD2, SMAD3, SMURF1, SMAD4, SRF, JUN, ATF2

Caption: TGF-β transduces signaling through Smad and non-Smad signaling pathways. Smad pathway (right): TGF-β binds to TβRII and TβRI. TβRII phosphorylates TβRI, which activates Smad2 and Smad3. Activated Smad2/3 form complexes with Smad4, and translocate into the nucleus. The Smad complexes interact with various transcription factors and transcriptional co-activators, and regulate the transcription of target genes. Non-Smad pathways (left): TGF-β signals through multiple intra-cellular signaling cascades other than the Smad pathway. TGF-β receptors activate Erk, JNK, and p38 MAP kinases, PI3 kinase, and small GTPases such as Cdc42 and Rac. TGF-β receptors also bind Par6, induce TβRII kinase to phosphorylate Par6, and recruit Smurf1. Smurf1 then induces ubiquitylation and degradation of substrates such as RhoA.
